FIG2 (SGD:S000000685)
GO-CAM causal activity model. Organism: Saccharomyces cerevisiae S288C.

Annotated activities:
- FIG2 acts in invasive growth in response to glucose limitation [mutant phenotype: PMID 11027318]
- FIG2 acts in cell morphogenesis involved in conjugation with cellular fusion [mutant phenotype: PMID 9456310]
- FIG2 acts in negative regulation of protein localization to cell tip (part of response to pheromone triggering conjugation with cellular fusion; occurs in cell-cell contact zone; primary input PKC1) [mutant phenotype: PMID 42059867]
- FIG2 acts in cytogamy [mutant phenotype: PMID 9456310]
- FIG2 acts in filamentous growth of a population of unicellular organisms [mutant phenotype: PMID 11027318]
- FIG2 has no recorded molecular function [no data found: GO_REF:0000015]
Other statements:
- FIG2 (located in cell periphery) [high throughput direct assay: PMID 26928762]
- FIG2 (located in fungal-type cell wall) [direct assay: PMID 9456310]
- FIG2 (located in mating projection) [direct assay: PMID 11027318]